OptFlux repository model iCY1106: Lipid Metabolism (Phospholipid degradation)
Organism: an organism that the file does not name
1 reaction and 2 genes.

reaction | equation | compartment | EC | gene rule | PMID
MAL1329: lysophosphatidylcholine acyltransferase | 0.179 hexadecanoyl-coa + 0.025 octadecanoyl-coa + 0.0054 Eicosanoyl-CoA + 0.01 Docosanoyl-CoA + 0.073 octadecenoyl-coa + 0.169 linoleoyl-CoA + 0.0486 gamma-Linolenoyl-CoA + 0.434 Arachidonyl-CoA + 0.005 Icosenoyl-CoA + 0.052 (11Z,14Z)-Icosadienoyl-CoA + 1-acylglycerophosphocholine → 2 H+ + CoA + phosphatidylcholine | cytoplasm | 2.3.1.23 | (MA-120-272) or (MA-184-459) | -

Genes: MA-120-272, MA-184-459